Organism: Saccharomyces cerevisiae S288C
Source: YHTP2008, clusters from affinity purification and mass spectrometry

Subunits:
- DRS2
- NCE102
- STV1
- VAC8
- VMA6
- VPH1
- VPH2

Related known complex: ER assembly complex; H+-transporting ATPase, vacuolar 

Complex: High-throughput cluster 59